FDXR, ferredoxin reductase (Macaca mulatta)

Lipid-related gene in the LIPID MAPS Proteome Database (LMP014099). Gene ID 699336.

Alternate names: ferredoxin reductase;
Map Location: chromosome:16